Candidate Homo sapiens genes, from OCR of the figure and alias matching: ALB, FAAH, FABP1
Candidate Mus musculus genes, from OCR of the figure and alias matching: Alb, Faah, Fabp1

Caption: Proposed pathway regulating cultured primary mouse hepatocyte levels of ECs: impact of phytocannabinoids (Δ9-THC), 2-AG, and Fabp1 gene ablation. In serum, the highly lipophilic Δ9-THC, AEA, and 2-AG are bound by albumin (and lipoproteins) (, , , , ). After binding to hepatocyte CB1 and/or entering the plasma membrane (), these ligands are translocated across the plasma membrane by an as yet unknown mechanism(s), with most evidence suggesting rapid spontaneous transbilayer migration (, , ). Due to their lipophilicity, these ligands require cytosolic binding/chaperone proteins for trafficking to intracellular sites of degradation/hydrolysis (, , ). In liver hepatocytes, the FABP1 is the most highly prevalent cytosolic lipophilic ligand binding/chaperone protein, recently shown to serve this function for phytocannabinoids, such as Δ9-THC, and ECs, such as AEA and 2-AG (–, ). FABP1 then transports the bound AEA primarily to endoplasmic reticulum (ER) for hydrolysis by FAAH to yield ARA and ethanolamine (EA). Similarly, FABP1 also transports bound 2-AG for targeting to monoacylglycerol hydrolase (MGL), localized in cytosol and associated with lipid droplets (LD) to yield ARA and glycerol (GLY). The released ARA is then available for subsequent metabolism, i.e., oxidation (OX) [mitochondria (MITO), peroxisomes (PEROX)] or utilized for synthesis of ARA-containing phospholipids (PL) and triacylglycerols (TG). As shown on the left side of the figure, Δ9-THC competes with FABP1-bound AEA and 2-AG to displace them from the FABP1 binding site, thereby increasing hepatocyte AEA and 2-AG levels. As shown on the right side of the figure, 2-AG similarly competes with FABP1-bound AEA and 2-AG to displace them from the FABP1 binding site, thereby increasing hepatocyte AEA and 2-AG levels. Because 2-AG uptake is not driven by intracellular hydrolysis (), continued uptake of 2-AG further exacerbates the hepatocyte level of 2-AG.
Paper: Δ9-Tetrahydrocannabinol induces endocannabinoid accumulation in mouse hepatocytes: antagonism by Fabp1 gene ablation. Avery L. McIntosh, et al. J Lipid Res. 2018 Apr;59(4):646-657. PMC5880504, F8
Pathway figure: Proposed pathway regulating cultured primary mouse hepatocyte levels of ECs: impact of phytocannabinoids (Δ9-THC), 2-AG, and Fabp1 gene ablation
